Relations of Homo sapiens SND1-IT1 in Comparative Toxicogenomics Database, through Pathway Commons
Gene-to-gene relations here were derived automatically, often by joining two papers through a shared chemical. They need not mean that one gene acts on the other.

SND1-IT1 is affected by CGP 52608 [PMID 28238834]; copper(II) sulfate [PMID 19549813]; cyclosporin A [PMID 20106945, 27989131]; dioxygen [PMID 24236059]; fonofos [PMID 22847954]; lead diacetate [PMID 22839698]; nickel atom [PMID 24768652, 25583101]; parathion [PMID 22847954]; silicon dioxide [PMID 23806026, 25895662]; terbufos [PMID 22847954]; tunicamycin [PMID 22378314]; valproic acid [PMID 29154799]; zinc protoporphyrin [PMID 22839698].
SND1-IT1 is in a complex with RORA.